Folate Metabolism in Escherichia coli O103:H2 str. 12009
Subsystem of iECO103_1326, a genome-scale metabolic model of Escherichia coli O103:H2 str. 12009. It holds 9 reactions and 10 genes.

1. Glycolaldehyde dehydrogenase, EC 1.2.1.21
   Glycolaldehyde + H2O + Nicotinamide adenine dinucleotide → Glycolate + 2 H+ + Nicotinamide adenine dinucleotide - reduced  (cytosol)
   Genes: aldA [ECO103_1547]

2. Aminomethyltransferase, EC 2.1.2.10
   5-Formyltetrahydrofolate + H+ → H2O + 5,10-Methenyltetrahydrofolate  (cytosol)
   Genes: ygfA [ECO103_3487]

3. Methenyltetrahydrofolate cyclohydrolase, EC 3.5.4.9, 1.5.1.15
   H2O + 5,10-Methenyltetrahydrofolate ⇌ 10-Formyltetrahydrofolate + H+  (cytosol)
   Genes: folD [ECO103_0501]

4. Formyltetrahydrofolate deformylase, EC 3.5.1.10
   10-Formyltetrahydrofolate + H2O → Formate + H+ + 5,6,7,8-Tetrahydrofolate  (cytosol)
   Genes: purU [ECO103_1334]

5. Formate-tetrahydrofolate ligase, EC 6.3.4.3
   ATP + Formate + 5,6,7,8-Tetrahydrofolate → 10-Formyltetrahydrofolate + ADP + Phosphate  (cytosol)

6. Glycine Cleavage System, EC 1.4.4.2, 1.8.1.4, 2.1.2.10
   Glycine + Nicotinamide adenine dinucleotide + 5,6,7,8-Tetrahydrofolate → CO2 + 5,10-Methylenetetrahydrofolate + Nicotinamide adenine dinucleotide - reduced + Ammonium  (cytosol)
   Genes: gcvH [ECO103_3480] and gcvP [ECO103_3479] and gcvT [ECO103_3481] and lpd [ECO103_0116]

7. Methylenetetrahydrofolate dehydrogenase (NADP), EC 1.5.1.5
   5,10-Methylenetetrahydrofolate + Nicotinamide adenine dinucleotide phosphate ⇌ 5,10-Methenyltetrahydrofolate + Nicotinamide adenine dinucleotide phosphate - reduced  (cytosol)
   Genes: folD [ECO103_0501]

8. Tetrahydrofolate aminomethyltransferase, EC 2.1.2.10
   H2O + 5,10-Methenyltetrahydrofolate → 5-Formyltetrahydrofolate + H+  (cytosol)
   Genes: glyA [ECO103_3072]

9. 5,10-methylenetetrahydrofolate reductase (NADH), EC 1.5.1.20
   2 H+ + 5,10-Methylenetetrahydrofolate + Nicotinamide adenine dinucleotide - reduced → 5-Methyltetrahydrofolate + Nicotinamide adenine dinucleotide  (cytosol)
   Genes: metF [ECO103_4698]